WNT7B (Homo sapiens): relations recorded in Comparative Toxicogenomics Database
This database curates links between chemicals and genes. Its gene-to-gene pairs are inferred by rule, often only because both genes are linked to the same chemical, so the cited papers may not show a direct effect.

WNT7B has its expression controlled by NAT10 [PMID 35877022].
WNT7B is affected by 2,3,7,8-tetrachlorodibenzodioxine [PMID 33387578, 36370075]; 2-palmitoylglycerol [PMID 37199045]; 3,3',4,4',5-pentachlorobiphenyl [PMID 29947894]; Aflatoxin B2 alpha [PMID 30157460]; BKM120 [PMID 36139627]; Copper [PMID 30911355, 31162603]; Lasiocarpine [PMID 32234424, 35690182]; N(alpha)-methyl-L-tryptophan [PMID 31054353]; N-Nitrosopyrrolidine [PMID 32234424, 35690182]; Nicotine [PMID 23825647]; O-methyleugenol [PMID 32234424, 35690182]; S-(1,2-dichlorovinyl)-L-cysteine [PMID 33725128, 35811015]; Silver [PMID 26551752]; acrylamide [PMID 32763439, 35690182]; aflatoxin B1 [PMID 30157460, 32234424, 35690182]; belinostat [PMID 23671600]; benzo[a]pyrene [PMID 27901495, 30157460, 32234424, 35690182]; benzo[e]pyrene [PMID 30157460]; bis(2-ethylhexyl) phthalate [PMID 31163220]; calcitriol [PMID 16002434, 21592394]; chelator [PMID 30911355, 31162603]; cisplatin [PMID 27392435]; clothianidin [PMID 35690182]; endosulfan [PMID 26615145]; ethylbenzene [PMID 33438815].
WNT7B is affected by ethylparaben [PMID 37690743]; fipronil [PMID 27091632]; formaldehyde [PMID 28937961]; methapyrilene [PMID 30157460]; ochratoxin A [PMID 30559759]; paracetamol [PMID 29067470]; pesticide [PMID 28396702]; propanal [PMID 26079696]; sotorasib [PMID 36139627]; temozolomide [PMID 31758290]; testosterone [PMID 21592394]; toluene [PMID 33438815]; trametinib [PMID 36139627]; trichostatin A [PMID 26272509]; tris(2-butoxyethyl) phosphate [PMID 29024780]; uranium atom [PMID 15672453]; valproic acid [PMID 26272509, 28001369]; xylene [PMID 33438815].